chd5 (ZFIN:ZDB-GENE-120314-2)
Organism: Danio rerio
Type: Gene Ontology causal activity model

Annotated activities:
- chd5 acts causally upstream of or within head development [PMID 26092436]
- chd5 acts causally upstream of or within embryonic viscerocranium morphogenesis [PMID 26092436]
- chd5 acts causally upstream of or within chromatin remodeling [PMID 26092436]